Ortholog: BR serine/threonine kinase
KEGG ortholog K08796
Symbol: BRSK
EC: 2.7.11.1

## Functional classification
* KEGG Orthology (KO) > Brite Hierarchies > Protein families: metabolism > Protein kinases
* KEGG Orthology (KO) > Brite Hierarchies > Protein families: genetic information processing > Membrane trafficking
* KEGG Orthology (KO) > Brite Hierarchies > Protein families: genetic information processing > Chromosome and associated proteins
* Enzymes > 2. Transferases > 2.7  Transferring phosphorus-containing groups > 2.7.11  Protein-serine/threonine kinases > 2.7.11.1  non-specific serine/threonine protein kinase
* Protein kinases > Serine/threonine kinases: CAMK group > CAMKL family
* Membrane trafficking > Exocytosis > Calcium ion-dependent exocytosis > Kinases and associated proteins
* Chromosome and associated proteins > Eukaryotic type > Centrosome formation proteins > Centrosome duplication proteins > Other centrosome duplication proteins

## Genes in model organisms
* Homo sapiens (human): BRSK1, BRSK2
* Mus musculus (house mouse): Brsk1, Brsk2
* Drosophila melanogaster (fruit fly): sff
* Caenorhabditis elegans (nematode): sad-1
* Rattus norvegicus (rat): Brsk2, Brsk1
* Danio rerio (zebrafish): brsk2b, brsk2a, brsk1b, brsk1a

## References
* Kishi M et al. Mammalian SAD kinases are required for neuronal polarization. Science 307:929-32 (2005) doi:10.1126/science.1107403
* Alvarado-Kristensson M et al. SADB phosphorylation of gamma-tubulin regulates centrosome duplication. Nat Cell Biol 11:1081-92 (2009) doi:10.1038/ncb1921
